RHEA:59724: D-maltoheptaono-1,5-lactone + H2O = D-maltoheptaonate + H(+)

Left side:
- D-maltoheptaono-1,5-lactone: CHEBI:143188; formula C42H70O36, charge 0; SMILES O=C1O[C@H](CO)[C@@H](O[C@H]2O[C@H](CO)[C@@H](O[C@H]3O[C@H](CO)[C@@H](O[C@H]4O[C@H](CO)[C@@H](O[C@H]5O[C@H](CO)[C@@H](O[C@H]6O[C@H](CO)[C@@H](O[C@H]7O[C@H](CO)[C@@H](O)[C@H](O)[C@H]7O)[C@H](O)[C@H]6O)[C@H](O)[C@H]5O)[C@H](O)[C@H]4O)[C@H](O)[C@H]3O)[C@H](O)[C@H]2O)[C@H](O)[C@H]1O
- H2O [water]: CHEBI:15377; formula H2O, charge 0; SMILES O
Right side:
- D-maltoheptaonate: CHEBI:143193; formula C42H71O37, charge -1; SMILES O=C([O-])[C@H](O)[C@@H](O)[C@H](O[C@H]1O[C@H](CO)[C@@H](O[C@H]2O[C@H](CO)[C@@H](O[C@H]3O[C@H](CO)[C@@H](O[C@H]4O[C@H](CO)[C@@H](O[C@H]5O[C@H](CO)[C@@H](O[C@H]6O[C@H](CO)[C@@H](O)[C@H](O)[C@H]6O)[C@H](O)[C@H]5O)[C@H](O)[C@H]4O)[C@H](O)[C@H]3O)[C@H](O)[C@H]2O)[C@H](O)[C@H]1O)[C@H](O)CO
- H(+) [hydron]: CHEBI:15378; formula H, charge 1; SMILES [H+]
Reaction SMILES (left to right): O=C1O[C@H](CO)[C@@H](O[C@H]2O[C@H](CO)[C@@H](O[C@H]3O[C@H](CO)[C@@H](O[C@H]4O[C@H](CO)[C@@H](O[C@H]5O[C@H](CO)[C@@H](O[C@H]6O[C@H](CO)[C@@H](O[C@H]7O[C@H](CO)[C@@H](O)[C@H](O)[C@H]7O)[C@H](O)[C@H]6O)[C@H](O)[C@H]5O)[C@H](O)[C@H]4O)[C@H](O)[C@H]3O)[C@H](O)[C@H]2O)[C@H](O)[C@H]1O.[H]O[H]>>O=C([O-])[C@H](O)[C@@H](O)[C@H](O[C@H]1O[C@H](CO)[C@@H](O[C@H]2O[C@H](CO)[C@@H](O[C@H]3O[C@H](CO)[C@@H](O[C@H]4O[C@H](CO)[C@@H](O[C@H]5O[C@H](CO)[C@@H](O[C@H]6O[C@H](CO)[C@@H](O)[C@H](O)[C@H]6O)[C@H](O)[C@H]5O)[C@H](O)[C@H]4O)[C@H](O)[C@H]3O)[C@H](O)[C@H]2O)[C@H](O)[C@H]1O)[C@H](O)CO.[H+]
Status: approved, chemically balanced.
Comment: This reaction can occur spontaneously.

Literature: PMID:16332885
